MUTL homologs
Signalling relations curated in SPIKE. Organism: Homo sapiens.
Invilved in DNA mismatch repair (MMR) 

Family with members: MLH1, MLH3, PMS1, PMS2